Organism: Homo sapiens
Source: HPMR, mainclass

Members (4):
CNTNAP1, NRXN1, NRXN2, NRXN3

Category: Neurexins